(heptosyl)3-Kdo2-lipid A-phosphate (E. coli) (cpd47036) in ModelSEED biochemistry

formula C131H231N2O60P3, charge -8, mass 2887.164; SMILES CCCCCCCCCCCCCC(=O)O[C@H](CCCCCCCCCCC)CC(=O)O[C@@H]1[C@@H](NC(=O)C[C@@H](CCCCCCCCCCC)OC(=O)CCCCCCCCCCC)[C@H](OC[C@H]2O[C@H](OP(=O)([O-])[O-])[C@H](NC(=O)C[C@H](O)CCCCCCCCCCC)[C@@H](OC(=O)C[C@H](O)CCCCCCCCCCC)[C@@H]2O)O[C@H](CO[C@]2(C(=O)[O-])C[C@@H](O[C@]3(C(=O)[O-])C[C@@H](O)[C@@H](O)[C@@H]([C@H](O)CO)O3)[C@@H](O[C@H]3O[C@H]([C@@H](O)CO)[C@@H](OP(=O)([O-])[O-])[C@H](O[C@@H]4O[C@H]([C@H](O)CO[C@H]5O[C@H]([C@@H](O)CO)[C@@H](O)[C@H](O)[C@@H]5O)[C@@H](O)[C@H](O)[C@@H]4O)[C@@H]3O)[C@@H]([C@H](O)CO)O2)[C@H]1OP(=O)([O-])[O-]; InChIKey DWAUTGADWHNVCR-ZBCKJPIASA-F

MetaCyc CPD-24488

Formed in:
- ADP-L-glycero-D-manno-heptose + alpha-Hep-(1->3)-4-O-phospho-alpha-Hep-(1->5)-[alpha-Kdo-(2->4)]-alpha-Kdo-(2->6)-lipid A (E. coli) <=> ADP + H+ + (heptosyl)3-Kdo2-lipid A-phosphate (E. coli) (rxn59610)
Consumed in:
- UDP-glucose + (heptosyl)3-Kdo2-lipid A-phosphate (E. coli) <=> UDP + H+ + glucosyl-(heptosyl)3-Kdo2-lipid A-phosphate (rxn60375)